# Tyrosine recombinase XerC (xerC, b3811, UniProt P0A8P6)

Organism: Escherichia coli K-12 MG1655
General function: transposition, DNA-mediated
Specific function: Site-specific tyrosine recombinase, which acts by catalyzing the cutting and rejoining of the recombining DNA molecules. Binds cooperatively to specific DNA consensus sequences that are separated from XerD binding sites by a short central region, forming the heterotetrameric XerC-XerD complex that recombines DNA substrates. The complex is essential to convert dimers of the bacterial chromosome into monomers to permit their segregation at cell division. It also contributes to the segregational stability of plasmids at ColE1 xer (or cer) and pSC101 (or psi) sites. In the complex XerC specifically exchanges the top DNA strands (By similarity).

## Gene Ontology
Function: cell cycle; cell division; chromosome segregation; cytoplasm; DNA binding; Holliday junction resolvase complex; plasmid maintenance; plasmid recombination; resolution of recombination intermediates; site-specific recombinase activity; transposition, DNA-mediated; tyrosine-based site-specific recombinase activity